Regulated entity: RNF10
Type: protein
Organism: Homo sapiens
Identifier: Q8N5U6
Protein name: E3 ubiquitin-protein ligase RNF10

Curated causal relations that act on it:
1. Ub:E2 (complex: E2 conjugating enzyme, Ubiquitin) up-regulates the activity of RNF10 by ubiquitination.
  Evidence (PMID 34199813; Homo sapiens): The ubiquitination process is mediated sequentially by three classes of enzymes consisting of a Ub-activating enzyme E1, a Ub-conjugating enzyme E2, and a Ub ligase E3. Ub is first activated by E1 in an adenosine 5′-triphosphate (ATP)-dependent manner t